Receptor: Q60709
Organism: Mus musculus

Ligands in cell-cell communication lists:
1. A7VMS6: listed by OmniPath ligrecextra; PMID 19184004
2. H2-D1 (H-2 class I histocompatibility antigen, D-B alpha chain): listed by OmniPath ligrecextra; PMID 19184004
3. H2-Q10 (H-2 class I histocompatibility antigen, Q10 alpha chain): listed by OmniPath ligrecextra; PMID 19184004
4. H2-Q7 (H-2 class I histocompatibility antigen, Q7 alpha chain): listed by OmniPath ligrecextra; PMID 19184004